# Torso signaling pathway
Organism: Drosophila melanogaster
Source: FlyPhoneDB

Ligand -> receptor pairs (+ joins subunits):
- trk -> tor

Ligand-side genes: trk (Protein trunk)
Receptor genes: tor (Tyrosine-protein kinase receptor torso)